Curated chemical-gene interactions, Comparative Toxicogenomics Database
Organism: Homo sapiens

The compound results in decreased activity of protein:
- AKR1C1, AKR1C2, AKR1C3 (PMID 19010312)
- PTGS1, PTGS2 (PMID 18848576)
- CYP17A1 (PMID 31184881)
- CYP4A11 (PMID 37499995)

The compound results in increased expression of protein:
- PTGS2, TP53 (PMID 11687965)
- ELAVL1 (PMID 18056468)
- GDF15 (PMID 21097678)
- NGFR (PMID 17409433)
- TIMP1 (PMID 19501039)

The compound results in increased expression of mRNA:
- HPGD (PMID 19501039)
- NGFR (PMID 17447067)
- PTGS2 (PMID 10594327)

The compound binds to protein:
- ALB (PMID 9353694)
- CYP2C9 (PMID 21053930)

The compound results in decreased expression of protein:
- CCNB1 (PMID 11687965)
- SELL (PMID 12147693)

The compound results in increased activity of protein:
- HPGD (PMID 19501039)
- NQO1 (PMID 8572925)

The compound results in decreased secretion of protein:
- APP (PMID 17292621)

The compound results in increased phosphorylation of protein:
- EIF4E (PMID 18056468)

The compound results in decreased degradation of protein:
- HPGD (PMID 19501039)

The compound results in decreased expression of mRNA:
- MMP9 (PMID 19501039)

The compound results in decreased activity of protein mutant form:
- PTGS2 (PMID 22245433)

Interactions in context:
- [the compound results in decreased activity of AKR1C3 protein] which results in increased chemical synthesis of farnesoic acid (PMID 21187079)
- [the compound results in decreased activity of AKR1C3 protein] which results in increased metabolism of Farnesol (PMID 21187079)
- Alitretinoin inhibits the reaction [the compound results in decreased secretion of APP protein] (PMID 19659691)
- the compound inhibits the reaction [[TNF protein co-treated with IFNG protein] results in increased secretion of APP protein] (PMID 19659691)
- RXRA protein promotes the reaction [the compound results in decreased secretion of APP protein] (PMID 19659691)
- 3',4'-dimethoxyflavone inhibits the reaction [CYP2C9 protein results in increased hydroxylation of the compound] (PMID 21053930)
- 3-hydroxyflavone inhibits the reaction [CYP2C9 protein results in increased hydroxylation of the compound] (PMID 21053930)
- 4'-methoxyflavone inhibits the reaction [CYP2C9 protein results in increased hydroxylation of the compound] (PMID 21053930)
- 5-hydroxyflavone inhibits the reaction [CYP2C9 protein results in increased hydroxylation of the compound] (PMID 21053930)
- 6,7-dihydroxyflavone inhibits the reaction [CYP2C9 protein results in increased hydroxylation of the compound] (PMID 21053930)
- 7-hydroxyflavone inhibits the reaction [CYP2C9 protein results in increased hydroxylation of the compound] (PMID 21053930)
- acacetin inhibits the reaction [CYP2C9 protein results in increased hydroxylation of the compound] (PMID 21053930)
- alpha-naphthoflavone inhibits the reaction [CYP2C9 protein results in increased hydroxylation of the compound] (PMID 21053930)
- Apigenin inhibits the reaction [CYP2C9 protein results in increased hydroxylation of the compound] (PMID 21053930)
- baicalein inhibits the reaction [CYP2C9 protein results in increased hydroxylation of the compound] (PMID 21053930)
- Benzbromarone inhibits the reaction [CYP2C9 protein polymorphism affects the hydroxylation of the compound] (PMID 15955872)
- Benzbromarone promotes the reaction [CYP2C9 protein polymorphism affects the hydroxylation of the compound] (PMID 15955872)
- beta-Naphthoflavone inhibits the reaction [CYP2C9 protein results in increased hydroxylation of the compound] (PMID 21053930)
- chrysin inhibits the reaction [CYP2C9 protein results in increased hydroxylation of the compound] (PMID 21053930)
- CYP2C9 gene polymorphism affects the hydrolysis of the compound (PMID 9698079)
- CYP2C9 gene polymorphism affects the metabolism of the compound (PMID 11901091, 18378563, 25775139)
- CYP2C9 protein affects the hydroxylation of the compound (PMID 15955872)
- CYP2C9 protein polymorphism results in increased hydroxylation of the compound (PMID 15130760)
- CYP2C9 protein results in increased hydrolysis of the compound (PMID 9698079)
- CYP2C9 protein results in increased hydroxylation of the compound (PMID 15130760, 21053930)
- CYP2C9 protein results in increased metabolism of the compound (PMID 11901091, 18378563, 19082874)
- Dapsone promotes the reaction [CYP2C9 protein polymorphism results in increased hydroxylation of the compound] (PMID 15130760)
- Dapsone promotes the reaction [CYP2C9 protein results in increased hydroxylation of the compound] (PMID 15130760)
- flavanone inhibits the reaction [CYP2C9 protein results in increased hydroxylation of the compound] (PMID 21053930)
- flavone inhibits the reaction [CYP2C9 protein results in increased hydroxylation of the compound] (PMID 21053930)
- Fluconazole affects the reaction [CYP2C9 gene polymorphism affects the metabolism of the compound] (PMID 18378563)
- galangin inhibits the reaction [CYP2C9 protein results in increased hydroxylation of the compound] (PMID 21053930)
- Genistein inhibits the reaction [CYP2C9 protein results in increased hydroxylation of the compound] (PMID 21053930)
- kaempferol inhibits the reaction [CYP2C9 protein results in increased hydroxylation of the compound] (PMID 21053930)
- naringenin inhibits the reaction [CYP2C9 protein results in increased hydroxylation of the compound] (PMID 21053930)
- naringin inhibits the reaction [CYP2C9 protein results in increased hydroxylation of the compound] (PMID 21053930)
- Quercetin inhibits the reaction [CYP2C9 protein results in increased hydroxylation of the compound] (PMID 21053930)
- MAPK14 protein promotes the reaction [the compound results in increased phosphorylation of EIF4E protein] (PMID 18056468)
- ELAVL1 protein promotes the reaction [the compound results in increased expression of NGFR protein] (PMID 18056468)
- the compound promotes the reaction [ELAVL1 protein binds to NGFR mRNA] (PMID 18056468)
- the compound inhibits the reaction [Arachidonic Acid results in increased expression of FOS mRNA] (PMID 10864209)
- 4-(4-fluorophenyl)-2-(4-hydroxyphenyl)-5-(4-pyridyl)imidazole inhibits the reaction [the compound results in increased expression of GDF15 protein] (PMID 21097678)
- MAPK14 protein promotes the reaction [the compound results in increased expression of GDF15 protein] (PMID 21097678)
- NGFR protein promotes the reaction [the compound results in increased expression of GDF15 protein] (PMID 21097678)
- [[the compound results in increased expression of TIMP1 protein] which results in decreased expression of MMP9 mRNA] which results in decreased degradation of HPGD protein (PMID 19501039)
- the compound inhibits the reaction [IL1B protein results in increased expression of PTGS2 protein] (PMID 11112151)
- the compound inhibits the reaction [[IL1B protein results in increased expression of PTGS2 protein] which results in increased chemical synthesis of Dinoprostone] (PMID 11112151)
- the compound promotes the reaction [IL1B protein results in increased expression of PTGS2 mRNA] (PMID 12517972)
- the compound results in increased expression of [IL1B protein results in increased expression of PTGS2 protein] (PMID 12517972)
- the compound results in decreased phosphorylation of and results in decreased activity of MAPK1 protein (PMID 19501039)
- MAPK11 protein promotes the reaction [the compound results in increased expression of NGFR protein] (PMID 18056468)
- MAPK14 protein promotes the reaction [the compound results in increased expression of NGFR protein] (PMID 18056468)
- the compound results in decreased phosphorylation of and results in decreased activity of MAPK3 protein (PMID 19501039)
- the compound results in increased phosphorylation of and results in increased activity of MAPKAPK2 protein (PMID 18056468)
- MAPKAPK2 protein promotes the reaction [the compound results in increased expression of NGFR protein] (PMID 18056468)
- MAPKAPK3 protein promotes the reaction [the compound results in increased expression of NGFR protein] (PMID 18056468)
- [the compound results in increased expression of TIMP1 protein] which results in decreased expression of MMP9 mRNA (PMID 19501039)
- 4-(4-fluorophenyl)-2-(4-hydroxyphenyl)-5-(4-pyridyl)imidazole inhibits the reaction [the compound results in increased expression of NGFR mRNA] (PMID 18056468)
- the compound results in increased stability of and results in increased expression of NGFR mRNA (PMID 18056468)
- the compound inhibits the reaction [Arachidonic Acid results in increased expression of PLA2G4A mRNA] (PMID 15878913)
- the compound inhibits the reaction [16,16-Dimethylprostaglandin E2 results in increased expression of PTGS2 mRNA] (PMID 9099957)
- the compound inhibits the reaction [Arachidonic Acid results in increased expression of PTGS2 mRNA] (PMID 15878913)
- the compound inhibits the reaction [Dinoprostone results in increased expression of PTGS2 mRNA] (PMID 9321948)
- the compound inhibits the reaction [[Lipopolysaccharides results in increased expression of PTGS2 mRNA] which results in increased chemical synthesis of Dinoprostone] (PMID 11095985)
- the compound results in increased expression of and results in increased activity of PTGS2 protein (PMID 12517972)
- the compound inhibits the reaction [Alitretinoin binds to RXRA protein] (PMID 19659691)
- the compound results in increased abundance of and results in increased phosphorylation of TP53 protein (PMID 15710360)
- TP53 protein mutant form results in decreased susceptibility to the compound (PMID 15710360)
- TP53 protein results in increased susceptibility to the compound (PMID 15710360)
- UGT1A1 protein results in increased glucuronidation of the compound (PMID 15843492)
- UGT1A10 protein results in increased glucuronidation of the compound (PMID 15117964)
- UGT1A3 protein results in increased glucuronidation of the compound (PMID 15117964, 15843492)
- UGT1A4 protein results in increased glucuronidation of the compound (PMID 15843492)
- UGT1A6 protein results in increased glucuronidation of the compound (PMID 15843492)
- UGT1A7 protein results in increased glucuronidation of the compound (PMID 15117964)
- UGT1A8 protein results in increased glucuronidation of the compound (PMID 15117964)
- UGT1A9 protein results in increased glucuronidation of the compound (PMID 15843492)
- UGT2B4 protein results in increased glucuronidation of the compound (PMID 15843492)
- UGT2B7 protein results in increased glucuronidation of the compound (PMID 15843492)

Effects on cell and tissue processes:
- [the compound results in increased negative regulation of oxidoreductase activity] which results in decreased 3-beta-hydroxy-delta5-steroid dehydrogenase activity, in Testis, Microsomes (PMID 31184881)
- the compound results in increased cell aggregation, in A549 Cells, Spheroids, Cellular (PMID 33785417)
- the compound results in decreased cellular metabolic process, in HeLa Cells (PMID 33709623)
- the compound results in decreased cellular metabolic process, in Hep G2 Cells (PMID 33709623)
- the compound results in decreased cellular response to cisplatin, in A549 Cells (PMID 33785417)
- the compound results in decreased cellular response to DNA damage stimulus, in HeLa Cells (PMID 33709623)
- the compound results in decreased cellular response to DNA damage stimulus, in Hep G2 Cells (PMID 33709623)
- [the compound affects mitotic cell cycle] which affects G0 to G1 transition, in HeLa Cells (PMID 33709623)
- [the compound affects mitotic cell cycle] which affects G0 to G1 transition, in Hep G2 Cells (PMID 33709623)
- [the compound affects mitotic cell cycle] which affects G2/M transition of mitotic cell cycle, in HeLa Cells (PMID 33709623)
- [the compound affects mitotic cell cycle] which affects G2/M transition of mitotic cell cycle, in Hep G2 Cells (PMID 33709623)
- the compound affects mitotic cell cycle, in HeLa Cells (PMID 33709623)
- the compound affects mitotic cell cycle, in Hep G2 Cells (PMID 33709623)
- the compound results in increased negative regulation of oxidoreductase activity, in Testis, Microsomes (PMID 31184881)

Compound: Flurbiprofen (MeSH D005480)
